superpathway of aromatic compound degradation via 3-oxoadipate

Source: MetaCyc pathway diagram

Processes:
1. (R)-mandelate => (S)-mandelate
   catalysed by: MdlA (inhibited by α-phenylglycidate)
2. A + (S)-mandelate => phenylglyoxylate + A(H2)
   catalysed by: MdlB [membrane]
3. phenylglyoxylate + H+ => CO2 + benzaldehyde
   catalysed by: MdlC
4. NAD+ + H2O + benzaldehyde => NADH + 2 H+ + benzoate
   catalysed by: benzaldehyde dehydrogenase / benzaldehyde oxidase (inhibited by Cu2+); benzaldehyde dehydrogenase (inhibited by benzaldehyde [mitochondrion]); 4-hydroxybenzaldehyde dehydrogenase; NtnC; XylC
5. H2O + NADP+ + benzaldehyde => benzoate + 2 H+ + NADPH
   catalysed by: MdlD
6. NADH + O2 + H+ + benzoate => 3,5-cyclohexadiene-1,2-diol-1-carboxylate + NAD+
   catalysed by: benzoate 1,2-dioxygenase (XylX, XylY, XylZ); benzoate 1,2-dioxygenase (BenA, BenB, BenC)
7. NAD+ + 3,5-cyclohexadiene-1,2-diol-1-carboxylate => catechol + NADH + CO2
   catalysed by: BenD; XylL
8. trp + O2 => N-formylkynurenine
   catalysed by: KynA; IDO; tryptophan dioxygenase (needs or is activated by α-methyltryptophan, heme b) (inhibited by indole, tryptamine, 5-hydroxy-L-tryptophan, hydroxylamine, CO, hydrogen cyanide, azide, indole-3-propanoate); AcmG; tryptophan 2,3-dioxygenase; tryptophan dioxygenase (needs or is activated by heme b, L-ascorbate) (inhibited by 3-hydroxy-L-kynurenine, actinomycin D, 3-hydroxyanthranilate, hydrogen cyanide); tryptophan dioxygenase (needs or is activated by heme b, Cu2+) (inhibited by CO, hydrogen cyanide)
9. N-formylkynurenine + H2O => L-kynurenine + H+ + formate
   catalysed by: arylformamidase; AcmF; KynB (inhibited by EDTA); kynurenine formamidase II (inhibited by fluoride, sulfite, dithionite, Zn2+, Hg2+, arsenate, Ag+, Cu2+); kynurenine formamidase I (inhibited by arsenate, Ag+, Zn2+, Cu2+, sulfite, dithionite, Hg2+, fluoride)
10. L-kynurenine + H2O => ala + anthranilate + H+
   catalysed by: kynureninase; Kyn
11. O2 + 3 H+ + anthranilate + NAD(P)H => ammonium + NAD(P)+ + CO2 + catechol
   catalysed by: anthranilate dioxygenase; anthranilate dioxygenase (anthranilate dioxygenase oxygenase componentsmall subunit, anthranilate dioxygenase ferredoxin component, anthranilate dioxygenase reductase component, anthranilate dioxygenase oxygenase component large subunit); anthranilate dioxygenase (AntC, AntB, AntA)
12. O2 + catechol => HMS + H+
   catalysed by: XylE; pyrogallol dioxygenase / catechol dioxygenase; catechol 2,3-dioxygenase
13. H2O + HMS => (2Z)-2-hydroxypenta-2,4-dienoate + formate + H+
   catalysed by: XylF
14. H2O + (2Z)-2-hydroxypenta-2,4-dienoate => (S)-4-hydroxy-2-oxopentanoate
   catalysed by: XylJ; MhpD (needs or is activated by Mn2+) (inhibited by oxalate); TodG; AhdF (needs or is activated by Mg2+) (inhibited by Hg2+); 2-oxopent-4-enoate hydratase; CnbE
15. (S)-4-hydroxy-2-oxopentanoate <=> pyruvate + acetaldehyde
   catalysed by: MhpE; XylK; DmpG (needs or is activated by Mn2+) (inhibited by Zn2+, NADH); 4-hydroxy-2-oxovalerate aldolase; CmtG; TodH
16. NAD+ + coenzyme A + acetaldehyde <=> NADH + acetyl-CoA + H+
   catalysed by: AdhE (needs or is activated by 3-pyridinecarboxaldehyde adenine dinucleotide, Fe2+, NAD+, a thiol) (inhibited by guaiacol, AMP, ADP-D-ribose, benzaldehyde); aldehyde dehydrogenase; 133318 [chloroplast]; MhpF; AdhE; DmpF; acetaldehyde dehydrogenase; CmtH; TodI; EutE
17. acetyl-CoA + succinyl-CoA => 3-oxoadipyl-CoA + coenzyme A
   catalysed by: PcaF; PaaJ; PcaF (inhibited by hydrogen cyanide, Cu2+, 5-chloro-4-oxopentanoate, Zn2+, 2-hydroxy-3-oxoadipate, 2-chloro-3-oxoadipate)
18. O2 + catechol => cis,cis-muconate + 2 H+
   catalysed by: SalD; CatA
19. cis,cis-muconate + H+ => (+)-muconolactone
   catalysed by: CatB; SalC; chloromuconate cycloisomerase
20. (+)-muconolactone => (4,5-dihydro-5-oxofuran-2-yl)-acetate
   catalysed by: CatC
21. (R)-4-hydroxymandelate => (S)-4-hydroxymandelate
   catalysed by: MdlA (needs or is activated by Co2+, Mg2+, Ni2+, Mn2+) (inhibited by phosphate, fluoride, diphosphate, EDTA); MdlA
22. an electron-transfer quinone + (S)-4-hydroxymandelate => 2-(4-hydroxyphenyl)-2-oxoacetate + an electron-transfer quinol
   catalysed by: MdlB [membrane]; MdlB
23. H+ + 2-(4-hydroxyphenyl)-2-oxoacetate => CO2 + 4-hydroxybenzaldehyde
   catalysed by: benzoylformate decarboxylase; MdlC
24. H2O + NADP+ + 4-hydroxybenzaldehyde => 2 H+ + 4-hydroxybenzoate + NADPH
   catalysed by: NADP+-benzaldehyde dehydrogenase (needs or is activated by Rb+, ammonium, K+) (inhibited by N-ethylmaleimide, p-hydroxymercuribenzoate); MdlD; PchA
25. H2O + NAD+ + 4-hydroxybenzaldehyde => 4-hydroxybenzoate + NADH + 2 H+
   catalysed by: 4-hydroxybenzoate dehydrogenase; 4-hydroxybenzaldehyde dehydrogenase
26. O2 + 4-hydroxybenzoate + NADPH + H+ => H2O + NADP+ + protocatechuate
   catalysed by: 4-hydroxybenzoate 3-monooxygenase; 4-hydroxybenzoate hydroxylase; PobA (needs or is activated by FAD) (inhibited by protocatechuate, 4-aminobenzoate, 3-hydroxybenzoate, benzoate, p-hydroxymercuribenzoate, iodoacetate, 4-fluorobenzoate, salicylate); PobA; PobA (needs or is activated by FAD) (inhibited by chloride, iodide, 4-coumarate, 4-aminobenzoate, 4-hydroxybenzaldehyde)
27. a quinone + L-quinate => a quinol + 3-dehydroquinate
   catalysed by: QuiA [membrane]; quinate dehydrogenase [membrane]
28. 3-dehydroquinate <=> 3-dehydroshikimate + H2O
   catalysed by: QsuC; AroD (inhibited by 3-dehydroquinate, diethylpyrocarbonate, sodium tetrahydridoborate, chloride, acetate, succinate); periplasmic dehydroquinate dehydratase; shikimate dehydrogenase [chloroplast]; AroC; QuiB; AroQ; AroD; pentafunctional AROM polypeptide
29. shikimate + a quinone => 3-dehydroshikimate + a quinol
   catalysed by: QuiA [membrane]
30. 3-dehydroshikimate => H2O + protocatechuate
   catalysed by: QuiC; AsbF (needs or is activated by Mn2+) (inhibited by Zn2+); QsuB; NCU06024; dehydroshikimate dehydratase
31. protocatechuate + O2 => 2 H+ + 3-carboxy-cis,cis-muconate
   catalysed by: protocatechuate 3,4-dioxygenase type II (protocatechuate 3,4-dioxygenase type II α subunit, protocatechuate 3,4-dioxygenase type II β subunit); P3,4O (PcaG, PcaH) (needs or is activated by Fe3+) (inhibited by chloride, iodide, acetate, fluoride)
32. 3-carboxy-cis,cis-muconate + H+ => (2-carboxy-2,5-dihydro-5-oxofuran-2-yl)-acetate
   catalysed by: PcaB (inhibited by Ni2+, Co2+, Cu2+, potassium chloride); 3-carboxymuconate lactonizing enzyme type 2
33. H+ + (2-carboxy-2,5-dihydro-5-oxofuran-2-yl)-acetate => CO2 + (4,5-dihydro-5-oxofuran-2-yl)-acetate
   catalysed by: PcaC
34. H2O + (4,5-dihydro-5-oxofuran-2-yl)-acetate => 3-oxoadipate + H+
   catalysed by: PcaD
35. succinyl-CoA + 3-oxoadipate => succinate + 3-oxoadipyl-CoA
   catalysed by: β-ketoadipate:succinyl CoA transferase (PcaI, PcaJ)

Identifier: PWY-2504
